EC 2.4.1.159: flavonol-3-O-glucoside L-rhamnosyltransferase

Reaction catalysed:
- a flavonol 3-O-beta-D-glucoside + UDP-beta-L-rhamnose = a flavonol 3-O-[alpha-L-rhamnosyl-(1->6)-beta-D-glucoside] + UDP + H(+)
Other names: uridine diphosphorhamnose-flavonol 3-O-glucoside rhamnosyltransferase
Comments:
- A configuration-inverting rhamnosyltransferase that converts flavonol 3-O-glucosides to 3-O-rutinosides.
- Also acts, more slowly, on rutin, quercetin 3-O-galactoside and flavonol 3-O-rhamnosides.
Class: Transferases (EC 2.-.-.-) > Glycosyltransferases (EC 2.4.-.-) > Hexosyltransferases (EC 2.4.1.-)
Rhea reactions: a flavonol 3-O-beta-D-glucoside + UDP-beta-L-rhamnose = a flavonol 3-O-[alpha-L-rhamnosyl-(1->6)-beta-D-glucoside] + UDP + H(+) (RHEA:22528)

Swiss-Prot proteins (1 in 1 organisms):
- Glycine max (Soybean) (Glycine hispida): FG2 (I1LCI8)
